Type: protein
Organism: Homo sapiens

Targets:
[this protein] up-regulates MAP3K7 by binding. PMID 10807933
[this protein] up-regulates the activity of  by phosphorylation. PMID 25490267
[this protein] up-regulates MAP3K1 by phosphorylation. PMID 8824585
[this protein] up-regulates the activity of MAP3K11 by phosphorylation at Thr738. PMID 34511598
[this protein] down-regulates the activity of PIK3CA by phosphorylation at Thr1061. PMID 38060450
[this protein] down-regulates the activity of SMAD1 by phosphorylation at Thr322. PMID 21690388
[this protein] down-regulates the quantity of TRAF2 by phosphorylation at Ser35. PMID 25098764

Regulator: MAP4K4
Identifier: O95819
Protein name: Mitogen-activated protein kinase kinase kinase kinase 4